PLXNB3 (Homo sapiens): relations recorded in Comparative Toxicogenomics Database

PLXNB3 is affected by Aflatoxin B2 alpha [PMID 30157460]; Copper [PMID 31162603]; Delta(9)-tetrahydrocannabinol [PMID 29691375]; acrylamide [PMID 29261810, 32763439]; aflatoxin B1 [PMID 32234424]; benzo[a]pyrene [PMID 27901495, 30157460, 32234424]; calcitriol [PMID 26485663]; cannabidiol [PMID 27918106]; chelator [PMID 31162603]; cisplatin [PMID 27392435]; hydrogen peroxide [PMID 32949572]; propanal [PMID 26079696]; triclosan [PMID 30510588]; valproic acid [PMID 29154799].